Type: protein
Organism: Homo sapiens

Curated causal relations that act on it:
- ABL1 (Tyrosine-protein kinase ABL1) up-regulates the activity of [this protein] by phosphorylation at Tyr367 (TYLQSRYyRAPEIIL).
  Evidence (PMID 25944899; Homo sapiens): The Tyrosine Kinase c-Abl Promotes [this protein] ([this protein]) Accumulation and Activation in Response to DNA Damage
- [this protein] ([this protein]) up-regulates the activity of [this protein] by phosphorylation at Ser882 (IVIPDTPsPTVSVIT), Thr880 (QTIVIPDtPSPTVSV).
  Evidence (PMID 24145406; Homo sapiens, HEK-293T cell): Here, we deciphered the molecular mechanism of [this protein] activation and show its relevance for DNA damage-induced apoptosis in cellulo and in vivo. [this protein] autointeracts and site-specifically autophosphorylates upon DNA damage at Thr880/Ser882. Autophosphorylation regulates [this protein] activity and mutation of the phosphorylation-acceptor sites deregulates p53 Ser46 phosphorylation and apoptosis in cellulo.
- PRKAA1 (5'-AMP-activated protein kinase catalytic subunit alpha-1) up-regulates the activity of [this protein] by phosphorylation at Thr1114 (APAALGStGTVAHLV), Ser121 (LMRRSTVsLLDTYQK), Thr119 (HNLMRRStVSLLDTY).
  Evidence (PMID 23871434; in vitro): These results indicate that [this protein] is a substrate of AMPKα2 in vitro and in vivo. Site-directed mutagenesis of Thr112 and Ser114 in the N terminus, and Thr1107 in the C terminus markedly reduced [this protein] phosphorylation by AMPKα2 in vitro (Figure S5J).
- SRC (Proto-oncogene tyrosine-protein kinase Src) up-regulates the activity of [this protein] by phosphorylation.
  Evidence (PMID 24196445; Homo sapiens): Using mass spectrometry we identified 9 Src-mediated Tyr-phosphorylation sites within [this protein], 5 of them positioned in the kinase domain. We demonstrate that ectopic expression of Src increases the half-life of [this protein] by interfering with Siah-1-mediated [this protein] degradation.
- FBXO3 (F-box only protein 3) destabilizes [this protein] by binding.
  Evidence (PMID 18809579; Homo sapiens, BOSC-23 cell): O clarify the role of PML in transcription regulation, we purified the PML complex and identified Fbxo3 (Fbx3), Skp1, and Cullin1 as novel components of this complex. Fbx3 formed SCF(Fbx3) ubiquitin ligase and promoted the degradation of [this protein] and p300 by the ubiquitin-proteasome pathway.
- AMPK (complex: PRKAB2, PRKAG1, PRKAA2, PRKAA1, PRKAG3, PRKAG2, PRKAB1) down-regulates the activity of [this protein] by phosphorylation at Ser121 (LMRRSTVsLLDTYQK), Thr119 (HNLMRRStVSLLDTY), Thr1116 (AALGSTGtVAHLVAS).
  Evidence (PMID 23871434; Phosphosite positions are derived from Figure S5): AMPKalpha2-mediated inhibition of WIP1 phosphorylation by [this protein] Site-directed mutagenesis of Thr112 and Ser114 in the N terminus, and Thr1107 in the C terminus markedly reduced [this protein] phosphorylation by AMPKalpha2 in vitro
- PRKAA2 (5'-AMP-activated protein kinase catalytic subunit alpha-2) down-regulates the activity of [this protein] by phosphorylation at Thr119 (HNLMRRStVSLLDTY), Ser121 (LMRRSTVsLLDTYQK), Thr1116 (AALGSTGtVAHLVAS).
  Evidence (PMID 23871434; Phosphosite positions are derived from Figure S5): AMPKalpha2-mediated inhibition of WIP1 phosphorylation by [this protein] Site-directed mutagenesis of Thr112 and Ser114 in the N terminus, and Thr1107 in the C terminus markedly reduced [this protein] phosphorylation by AMPKalpha2 in vitro
- Cullin 1-RBX1-Skp1 (complex: RBX1, SKP1, CUL1) destabilizes [this protein] by polyubiquitination.
  Evidence (PMID 18809579; Homo sapiens, BOSC-23 cell): O clarify the role of PML in transcription regulation, we purified the PML complex and identified Fbxo3 (Fbx3), Skp1, and Cullin1 as novel components of this complex. Fbx3 formed SCF(Fbx3) ubiquitin ligase and promoted the degradation of [this protein] and p300 by the ubiquitin-proteasome pathway.
- SIAH1 (E3 ubiquitin-protein ligase SIAH1) destabilizes [this protein] by polyubiquitination.
  Evidence (PMID 18536714; Homo sapiens, HEK-293T cell): Here we demonstrate that [this protein] is an unstable protein that colocalizes and interacts with the E3 ubiquitin ligase Siah-1 in unstressed cells. Siah-1 knockdown increases [this protein] stability and steady-state levels, whereas Siah-1 expression facilitates [this protein] polyubiquitination, degradation and thereby inactivation.
- SIAH1 (E3 ubiquitin-protein ligase SIAH1) down-regulates the quantity of [this protein] by ubiquitination.
  Evidence (PMID 18536714; Homo sapiens): Downregulation of Siah-1 inhibits [this protein] degradation and recovery from damage, driving the cells into apoptosis Siah-1 knockdown increases [this protein] stability and steady-state levels, whereas Siah-1 expression facilitates [this protein] polyubiquitination, degradation and thereby inactivation.
- WSB1 (WD repeat and SOCS box-containing protein 1) down-regulates [this protein] by ubiquitination.
  Evidence (PMID 18093972; Homo sapiens): Ubiquitination and degradation of [this protein] by wd40 repeat/socs box protein wsb-1

Regulated entity: HIPK2
Identifier: Q9H2X6
Protein name: Homeodomain-interacting protein kinase 2